shisonin biosynthesis

Source: MetaCyc pathway diagram

Identifier: PWY-5284

Processes:
1. UDP-α-D-glucose + cyanidin-3-O-β-D-glucoside => cyanin + UDP
   catalysed by: anthocyanin 5-O-glucosyltransferase (inhibited by p-chloromercuribenzoate); UDP-D-glucose:delphinidin-3-O-β-D-glucoside 5-O-glucosyltransferase [multifunctional] (inhibited by p-chloromercuribenzoate); flavonoid 5-O-glucosyltransferase
2. 4-coumaroyl-CoA + cyanin => coenzyme A + shisonin
   catalysed by: anthocyanidin 3-O-glucoside 6''-O-acyltransferase (inhibited by N-ethylmaleimide, Al3+, p-chloromercuribenzoate, Zn2+, diethylpyrocarbonate)
3. cyanidin-3-O-β-D-glucoside + 4-coumaroyl-CoA => coenzyme A + cyanidin 3-(p-coumaroyl)-glucoside
   catalysed by: anthocyanidin 3-O-glucoside 6''-O-acyltransferase (inhibited by Al3+, p-chloromercuribenzoate, Zn2+, N-ethylmaleimide, diethylpyrocarbonate)
4. UDP-α-D-glucose + cyanidin 3-(p-coumaroyl)-glucoside => shisonin + UDP
   catalysed by: UDP-D-glucose:delphinidin-3-O-β-D-glucoside 5-O-glucosyltransferase [multifunctional] (inhibited by p-chloromercuribenzoate); anthocyanin 5-O-glucosyltransferase (inhibited by p-chloromercuribenzoate)
5. shisonin + malonyl-CoA => malonylshisonin + coenzyme A
   catalysed by: anthocyanin 5-O-glucoside-6'''-O-malonyltransferase (needs or is activated by N-ethylmaleimide, acetyl-CoA, Hg2+, diethylpyrocarbonate) (inhibited by 4-coumarate, Cu2+, caffeate)
